PBSX prophage

Organism: Bacillus subtilis 168
Source: SubtiWiki functional category

Parent categories: Prophages and mobile genetic elements > Prophages

Genes and their functions:
- pghB (BSU_12480): polyglutamate degradation
- xepA (BSU_12780): phage release
- xhlA (BSU_12790): host cell lysis
- xhlB (BSU_12800): host cell lysis
- xkdA (BSU_12500): unknown
- xkdB (BSU_12520): unknown
- xkdC (BSU_12530): unknown
- xkdD (BSU_12540): unknown
- xkdE (BSU_12590): unknown
- xkdF (BSU_12600): unknown
- xkdG (BSU_12610): unknown
- xkdH (BSU_12620): unknown
- xkdI (BSU_12630): unknown
- xkdJ (BSU_12640): unknown
- xkdK (BSU_12650): unknown
- xkdM (BSU_12660): unknown
- xkdN (BSU_12671): unknown
- xkdO (BSU_12680): unknown
- xkdP (BSU_12690): unknown
- xkdQ (BSU_12700): unknown
- xkdR (BSU_12710): unknown
- xkdS (BSU_12720): unknown
- xkdT (BSU_12730): unknown
- xkdU (BSU_12740): unknown
- xkdV (BSU_12750): unknown
- xkdW (BSU_12760): unknown
- xkdX (BSU_12770): unknown
- xkzA (BSU_12749): unknown
- xkzB (BSU_12672): unknown
- xlyA (BSU_12810): PBSX prophage-mediated lysis
- xlyB (BSU_12460): PBSX prophage-mediated lysis
- xpf (BSU_12560): transcription of PBSX prophage genes
- xre (BSU_12510): regulation of PBSX prophage gene expression
- xtmA (BSU_12570): phage DNA replication
- xtmB (BSU_12580): phage DNA replication
- xtrA (BSU_12550): unknown
- yjqA (BSU_12470): unknown
- yjqC (BSU_12490): protection of the spore
- yjzJ (BSU_12519): unknown
- ykzK (BSU_12539): unknown
- ykzL (BSU_12619): unknown
- ykzM (BSU_12649): unknown
